Possible Homo sapiens genes, matched automatically to the figure's text: C1QA, C1QB, C1QC, C1R, C1S

Caption: Schematic diagram of PHB, carotenoid, and gellan production in Sphingomonas elodea ATCC 31461. The common synthetic pathway is shown on the black arrow. The pathway for gellan biosynthesis includes the synthesis of the three-nucleotide sugar precursors, assembly of the repeat unit by specific glycosyltransferases, polymerization, and export (blue arrow). The pathway for PHB biosynthesis starts from acetyl-CoA (orange arrow), which is also the precursor of acetate substituent of gellan. The pathway for carotenoid biosynthesis starts from glyceraldehyde-3-phosphate (glyceraldehyde-3-p) (orange arrow), which is also the precursor of acetyl-CoA and glycerate substituent of gellan.
Paper: A Carotenoid- and Poly-β-Hydroxybutyrate-Free Mutant Strain of Sphingomonas elodea ATCC 31461 for the Commercial Production of Gellan. Ang Li, et al. mSphere. 2019 Sep-Oct;4(5):e00668-19. PMC6796983, F4
Pathway figure: Schematic diagram of PHB, carotenoid, and gellan production in Sphingomonas elodea ATCC 31461
